BASC complex (BRCA1-associated genome surveillance complex)

Organism: Homo sapiens

Subunits
Serine-protein kinase ATM (ATM, UniProt Q13315), EC 2.7.11.1. Serine/threonine protein kinase which activates checkpoint signaling upon double strand breaks (DSBs), apoptosis and genotoxic stresses such as ionizing ultraviolet A light (UVA), thereby acting as a DNA damage sensor. Recognizes the substrate consensus sequence [ST]-Q. Phosphorylates 'Ser-139' of histone variant H2AX/H2AFX at double strand breaks (DSBs), thereby regulating DNA damage response mechanism. Also plays a role in pre-B cell allelic exclusion, a process leading to expression of a single immunoglobulin heavy chain allele to enforce clonality and monospecific recognition by the B-cell antigen receptor (BCR) expressed on individual B-lymphocytes. After the introduction of DNA breaks by the RAG complex on one immunoglobulin allele, acts by mediating a repositioning of the second allele to pericentromeric heterochromatin, preventing accessibility to the RAG complex and recombination of the second allele. Also involved in signal transduction and cell cycle control. May function as a tumor suppressor. Necessary for activation of ABL1 and SAPK. Phosphorylates DYRK2, CHEK2, p53/TP53, FANCD2, NFKBIA, BRCA1, CTIP, nibrin (NBN), TERF1, RAD9 and DCLRE1C. May play a role in vesicle and/or protein transport. Could play a role in T-cell development, gonad and neurological function. Plays a role in replication-dependent histone mRNA degradation. Binds DNA ends. Phosphorylation of DYRK2 in nucleus in response to genotoxic stress prevents its MDM2-mediated ubiquitination and subsequent proteasome degradation. Phosphorylates ATF2 which stimulates its function in DNA damage response.
Bloom syndrome protein (BLM, UniProt P54132), EC 3.6.4.12. Participates in DNA replication and repair. Exhibits a magnesium-dependent ATP-dependent DNA-helicase activity that unwinds single- and double-stranded DNA in a 3'-5' direction. Involved in 5'-end resection of DNA during double-strand break (DSB) repair: unwinds DNA and recruits DNA2 which mediates the cleavage of 5'-ssDNA.
Breast cancer type 1 susceptibility protein (BRCA1, UniProt P38398), EC 6.3.2.-. E3 ubiquitin-protein ligase that specifically mediates the formation of 'Lys-6'-linked polyubiquitin chains and plays a central role in DNA repair by facilitating cellular responses to DNA damage. It is unclear whether it also mediates the formation of other types of polyubiquitin chains. The E3 ubiquitin-protein ligase activity is required for its tumor suppressor function. The BRCA1-BARD1 heterodimer coordinates a diverse range of cellular pathways such as DNA damage repair, ubiquitination and transcriptional regulation to maintain genomic stability. Regulates centrosomal microtubule nucleation. Required for normal cell cycle progression from G2 to mitosis. Required for appropriate cell cycle arrests after ionizing irradiation in both the S-phase and the G2 phase of the cell cycle. Involved in transcriptional regulation of P21 in response to DNA damage. Required for FANCD2 targeting to sites of DNA damage. May function as a transcriptional regulator. Inhibits lipid synthesis by binding to inactive phosphorylated ACACA and preventing its dephosphorylation. Contributes to homologous recombination repair (HRR) via its direct interaction with PALB2, fine-tunes recombinational repair partly through its modulatory role in the PALB2-dependent loading of BRCA2-RAD51 repair machinery at DNA breaks. Component of the BRCA1-RBBP8 complex which regulates CHEK1 activation and controls cell cycle G2/M checkpoints on DNA damage via BRCA1-mediated ubiquitination of RBBP8.
DNA mismatch repair protein Mlh1 (MLH1, UniProt P40692). Heterodimerizes with PMS2 to form MutL alpha, a component of the post-replicative DNA mismatch repair system (MMR). DNA repair is initiated by MutS alpha (MSH2-MSH6) or MutS beta (MSH2-MSH6) binding to a dsDNA mismatch, then MutL alpha is recruited to the heteroduplex. Assembly of the MutL-MutS-heteroduplex ternary complex in presence of RFC and PCNA is sufficient to activate endonuclease activity of PMS2. It introduces single-strand breaks near the mismatch and thus generates new entry points for the exonuclease EXO1 to degrade the strand containing the mismatch. DNA methylation would prevent cleavage and therefore assure that only the newly mutated DNA strand is going to be corrected. MutL alpha (MLH1-PMS2) interacts physically with the clamp loader subunits of DNA polymerase III, suggesting that it may play a role to recruit the DNA polymerase III to the site of the MMR. Also implicated in DNA damage signaling, a process which induces cell cycle arrest and can lead to apoptosis in case of major DNA damages. Heterodimerizes with MLH3 to form MutL gamma which plays a role in meiosis.
Double-strand break repair protein MRE11A (MRE11A, UniProt P49959). Component of the MRN complex, which plays a central role in double-strand break (DSB) repair, DNA recombination, maintenance of telomere integrity and meiosis. The complex possesses single-strand endonuclease activity and double-strand- specific 3'-5' exonuclease activity, which are provided by MRE11A. RAD50 may be required to bind DNA ends and hold them in close proximity. This could facilitate searches for short or long regions of sequence homology in the recombining DNA templates, and may also stimulate the activity of DNA ligases and/or restrict the nuclease activity of MRE11A to prevent nucleolytic degradation past a given point. The complex may also be required for DNA damage signaling via activation of the ATM kinase. In telomeres the MRN complex may modulate t-loop formation
DNA mismatch repair protein Msh2 (MSH2, UniProt P43246). Component of the post-replicative DNA mismatch repair system (MMR). Forms two different heterodimers: MutS alpha (MSH2-MSH6 heterodimer) and MutS beta (MSH2-MSH3 heterodimer) which binds to DNA mismatches thereby initiating DNA repair. When bound, heterodimers bend the DNA helix and shields approximately 20 base pairs. MutS alpha recognizes single base mismatches and dinucleotide insertion-deletion loops (IDL) in the DNA. MutS beta recognizes larger insertion-deletion loops up to 13 nucleotides long. After mismatch binding, MutS alpha or beta forms a ternary complex with the MutL alpha heterodimer, which is thought to be responsible for directing the downstream MMR events, including strand discrimination, excision, and resynthesis. ATP binding and hydrolysis play a pivotal role in mismatch repair functions. The ATPase activity associated with MutS alpha regulates binding similar to a molecular switch: mismatched DNA provokes ADP-->ATP exchange, resulting in a discernible conformational transition that converts MutS alpha into a sliding clamp capable of hydrolysis-independent diffusion along the DNA backbone. This transition is crucial for mismatch repair. MutS alpha may also play a role in DNA homologous recombination repair. In melanocytes may modulate both UV-B-induced cell cycle regulation and apoptosis.
DNA mismatch repair protein Msh6 (MSH6, UniProt P52701). Component of the post-replicative DNA mismatch repair system (MMR). Heterodimerizes with MSH2 to form MutS alpha, which binds to DNA mismatches thereby initiating DNA repair. When bound, MutS alpha bends the DNA helix and shields approximately 20 base pairs, and recognizes single base mismatches and dinucleotide insertion-deletion loops (IDL) in the DNA. After mismatch binding, forms a ternary complex with the MutL alpha heterodimer, which is thought to be responsible for directing the downstream MMR events, including strand discrimination, excision, and resynthesis. ATP binding and hydrolysis play a pivotal role in mismatch repair functions. The ATPase activity associated with MutS alpha regulates binding similar to a molecular switch: mismatched DNA provokes ADP-->ATP exchange, resulting in a discernible conformational transition that converts MutS alpha into a sliding clamp capable of hydrolysis-independent diffusion along the DNA backbone. This transition is crucial for mismatch repair. MutS alpha may also play a role in DNA homologous recombination repair. Recruited on chromatin in G1 and early S phase via its PWWP domain that specifically binds trimethylated 'Lys-36' of histone H3 (H3K36me3): early recruitment to chromatin to be replicated allowing a quick identification of mismatch repair to initiate the DNA mismatch repair reaction.
Nibrin (NBN, UniProt O60934). Component of the MRE11-RAD50-NBN (MRN complex) which plays a critical role in the cellular response to DNA damage and the maintenance of chromosome integrity. The complex is involved in double-strand break (DSB) repair, DNA recombination, maintenance of telomere integrity, cell cycle checkpoint control and meiosis. The complex possesses single-strand endonuclease activity and double-strand-specific 3'-5' exonuclease activity, which are provided by MRE11A. RAD50 may be required to bind DNA ends and hold them in close proximity. NBN modulate the DNA damage signal sensing by recruiting PI3/PI4-kinase family members ATM, ATR, and probably DNA-PKcs to the DNA damage sites and activating their functions. It can also recruit MRE11 and RAD50 to the proximity of DSBs by an interaction with the histone H2AX. NBN also functions in telomere length maintenance by generating the 3' overhang which serves as a primer for telomerase dependent telomere elongation. NBN is a major player in the control of intra-S-phase checkpoint and there is some evidence that NBN is involved in G1 and G2 checkpoints. The roles of NBS1/MRN encompass DNA damage sensor, signal transducer, and effector, which enable cells to maintain DNA integrity and genomic stability. Forms a complex with RBBP8 to link DNA double-strand break sensing to resection. Enhances AKT1 phosphorylation possibly by association with the mTORC2 complex.
DNA repair protein RAD50 (RAD50, UniProt Q92878), EC 3.6.-.-. Component of the MRN complex, which plays a central role in double-strand break (DSB) repair, DNA recombination, maintenance of telomere integrity and meiosis. The complex possesses single-strand endonuclease activity and double-strand-specific 3'-5' exonuclease activity, which are provided by MRE11A. RAD50 may be required to bind DNA ends and hold them in close proximity. This could facilitate searches for short or long regions of sequence homology in the recombining DNA templates, and may also stimulate the activity of DNA ligases and/or restrict the nuclease activity of MRE11A to prevent nucleolytic degradation past a given point. The complex may also be required for DNA damage signaling via activation of the ATM kinase. In telomeres the MRN complex may modulate t-loop formation.
Replication factor C subunit 1 (RFC1, UniProt P35251)
Replication factor C subunit 2 (RFC2, UniProt P35250). The elongation of primed DNA templates by DNA polymerase delta and epsilon requires the action of the accessory proteins proliferating cell nuclear antigen (PCNA) and activator 1. This subunit binds ATP (By similarity).
Replication factor C subunit 4 (RFC4, UniProt P35249). The elongation of primed DNA templates by DNA polymerase delta and epsilon requires the action of the accessory proteins proliferating cell nuclear antigen (PCNA) and activator 1. This subunit may be involved in the elongation of the multiprimed DNA template.